Heparan sulfate biosynthesis in Mus musculus (Mouse)

Class: Glycan metabolism

Member: Beta-1,3-galactosyltransferase 6, gene B3galt6, UniProt Q91Z92, EC 2.4.1.134
  3-O-(beta-D-galactosyl-(1->4)-beta-D-xylosyl)-L-seryl-[protein] + UDP-alpha-D-galactose => 3-O-(beta-D-galactosyl-(1->3)-beta-D-galactosyl-(1->4)-beta-D-xylosyl)-L-seryl-[protein] + UDP + H(+) [RHEA:11780]
  Cofactors: Mn(2+)
  Location: Golgi apparatus, Golgi stack membrane; Single-pass type II membrane protein
  Evidence for the pathway: by similarity
Member: Dermatan-sulfate epimerase, gene Dse, UniProt Q8BLI4, EC 5.1.3.19
  chondroitin 4'-sulfate = dermatan 4'-sulfate [RHEA:21084]
  Cofactors: Mn(2+)
  Location: Endoplasmic reticulum membrane; Multi-pass membrane protein. Golgi apparatus membrane; Multi-pass membrane protein. Cytoplasmic vesicle membrane; Multi-pass membrane protein. Microsome membrane; Multi-pass membrane protein
  Function: Converts D-glucuronic acid to L-iduronic acid (IdoUA) residues. Plays an important role in the biosynthesis of the glycosaminoglycan/mucopolysaccharide dermatan sulfate.
  Evidence for the pathway: by similarity
Member: Exostosin-like 3, gene Extl3, UniProt Q9WVL6, EC 2.4.1.223
  3-O-(beta-D-GlcA-(1->3)-beta-D-Gal-(1->3)-beta-D-Gal-(1->4)-beta-D-Xyl)-L-seryl-[protein] + UDP-N-acetyl-alpha-D-glucosamine = 3-O-(alpha-D-GlcNAc-(1->4)-beta-D-GlcA-(1->3)-beta-D-Gal-(1->3)-beta-D-Gal-(1->4)-beta-D-Xyl)-L-seryl-[protein] + UDP + H(+) [RHEA:16221]
  Cofactors: Mn(2+)
  Location: Endoplasmic reticulum membrane; Single-pass type II membrane protein. Golgi apparatus. Cell membrane. Nucleus
  Evidence for the pathway: by similarity
Member: D-glucuronyl C5-epimerase, gene Glce, UniProt Q9EPS3, EC 5.1.3.17
  [heparosan-N-sulfate](n) = [heparan-N-sulfate](n) [RHEA:20197] PMID:11279150, PMID:16532012
  Location: Golgi apparatus membrane; Single-pass type II membrane protein
  Evidence for the pathway: curator inference (PMID:11274177, PMID:11279150)
Member: Bifunctional heparan sulfate N-deacetylase/N-sulfotransferase 1, gene Ndst1, UniProt Q3UHN9, EC 3.5.1.-, 2.8.2.8
  N-acetyl-alpha-D-glucosaminyl-[heparan sulfate](n) + H2O => alpha-D-glucosaminyl-[heparan sulfate](n) + acetate [RHEA:70587] PMID:12634318
  alpha-D-glucosaminyl-[heparan sulfate](n) + 3'-phosphoadenylyl sulfate => N-sulfo-alpha-D-glucosaminyl-[heparan sulfate](n) + adenosine 3',5'-bisphosphate + 2 H(+) [RHEA:21980] PMID:10758005, PMID:11087757, PMID:12590599, PMID:16020517, PMID:16056228, PMID:18337501
  Regulation: Inhibited by long N-sulfated sequences (6 or more sugar residues) in heparan sulfate, and heparin.
  Location: Golgi apparatus membrane; Single-pass type II membrane protein. Golgi apparatus, trans-Golgi network membrane; Single-pass type II membrane protein. Golgi apparatus, cis-Golgi network membrane; Single-pass type II membrane protein
  Function: Essential bifunctional enzyme that catalyzes both the N-deacetylation and the N-sulfation of glucosamine (GlcNAc) of the glycosaminoglycan in heparan sulfate (PubMed:10664446, PubMed:10758005, PubMed:11087757, PubMed:12590599, PubMed:12692154, PubMed:16020517, PubMed:16056228, PubMed:18337501). Modifies the GlcNAc-GlcA disaccharide repeating sugar backbone to make N-sulfated heparosan, a prerequisite substrate for later modifications in heparin biosynthesis (Probable). Plays a role in determining the extent and pattern of sulfation of heparan sulfate (Probable). Participates in biosynthesis of heparan sulfate that can ultimately serve as L-selectin ligands, thereby playing a role in inflammatory response (PubMed:16056228). Required for the exosomal release of SDCBP, CD63 and syndecan (By similarity).
  Evidence for the pathway: experimental (PMID:10758005, PMID:12590599, PMID:12634318, PMID:16020517, PMID:16056228)
Member: Bifunctional heparan sulfate N-deacetylase/N-sulfotransferase 2, gene Ndst2, UniProt P52850, EC 3.5.1.-, 2.8.2.8
  alpha-D-glucosaminyl-[heparan sulfate](n) + 3'-phosphoadenylyl sulfate => N-sulfo-alpha-D-glucosaminyl-[heparan sulfate](n) + adenosine 3',5'-bisphosphate + 2 H(+) [RHEA:21980] PMID:10758005, PMID:8294485
  N-acetyl-alpha-D-glucosaminyl-[heparan sulfate](n) + H2O => alpha-D-glucosaminyl-[heparan sulfate](n) + acetate [RHEA:70587] PMID:10758005, PMID:12634318, PMID:8294485
  Regulation: Inhibited by long N-sulfated sequences (6 or more sugar residues) in heparan sulfate, and heparin.
  Location: Golgi apparatus membrane; Single-pass type II membrane protein
  Function: Essential bifunctional enzyme that catalyzes both the N-deacetylation and the N-sulfation of glucosamine (GlcNAc) of the glycosaminoglycan in heparan sulfate (PubMed:8294485, PubMed:10758005). Modifies the GlcNAc-GlcA disaccharide repeating sugar backbone to make N-sulfated heparosan, a prerequisite substrate for later modifications in heparin biosynthesis (By similarity). Plays a role in determining the extent and pattern of sulfation of heparan sulfate (PubMed:12634318). Required for the exosomal release of SDCBP, CD63 and syndecan (By similarity). Essential for the biosynthesis of sulfated heparin in mast cells, thereby enabling proper secretory granule formation and storage of mast-cell proteases (PubMed:10466726, PubMed:10466727).
Member: Bifunctional heparan sulfate N-deacetylase/N-sulfotransferase 3, gene Ndst3, UniProt Q9EQH7, EC 2.8.2.8, 3.-.-.-, 2.8.2.-
  alpha-D-glucosaminyl-[heparan sulfate](n) + 3'-phosphoadenylyl sulfate = N-sulfo-alpha-D-glucosaminyl-[heparan sulfate](n) + adenosine 3',5'-bisphosphate + 2 H(+) [RHEA:21980]
  Location: Golgi apparatus membrane; Single-pass type II membrane protein
Member: N-heparan sulfate sulfotransferase 4, gene Ndst4, UniProt Q9EQW8, EC 2.8.2.8
  alpha-D-glucosaminyl-[heparan sulfate](n) + 3'-phosphoadenylyl sulfate = N-sulfo-alpha-D-glucosaminyl-[heparan sulfate](n) + adenosine 3',5'-bisphosphate + 2 H(+) [RHEA:21980] PMID:11087757
  Location: Golgi apparatus membrane; Single-pass type II membrane protein
  Function: Essential bifunctional enzyme that catalyzes both the N-deacetylation and the N-sulfation of glucosamine (GlcNAc) of the glycosaminoglycan in heparan sulfate. Modifies the GlcNAc-GlcA disaccharide repeating sugar backbone to make N-sulfated heparosan, a prerequisite substrate for later modifications in heparin biosynthesis. Has weak deacetylase activity but high sulfotransferase activity. Plays a crucial role in the differentiation of colonic progenitor cells (PubMed:27793051).
Member: Xylosyltransferase 1, gene Xylt1, UniProt Q811B1, EC 2.4.2.26
  L-seryl-[protein] + UDP-alpha-D-xylose = 3-O-(beta-D-xylosyl)-L-seryl-[protein] + UDP + H(+) [RHEA:50192] PMID:24161523
  Cofactors: a divalent metal cation
  Location: Golgi apparatus membrane; Single-pass type II membrane protein
  Function: Catalyzes the first step in the biosynthesis of chondroitin sulfate and dermatan sulfate proteoglycans, such as DCN. Transfers D-xylose from UDP-D-xylose to specific serine residues of the core protein. Required for normal maturation of chondrocytes during bone development, normal onset of ossification and normal embryonic and postnatal skeleton development, especially of the long bones.
  Evidence for the pathway: by similarity
Member: Xylosyltransferase 2, gene Xylt2, UniProt Q9EPL0, EC 2.4.2.26
  L-seryl-[protein] + UDP-alpha-D-xylose = 3-O-(beta-D-xylosyl)-L-seryl-[protein] + UDP + H(+) [RHEA:50192]
  Cofactors: Mg(2+), Mn(2+)
  Location: Golgi apparatus membrane; Single-pass type II membrane protein. Secreted
  Evidence for the pathway: by similarity
